Reaction: alpha-D-xylose + EG20253-MONOMER = MONOMER0-165
Not balanced or not checked.
Compounds:
- alpha-D-xylose (MNXM146363; chebi:28518), C5H10O5, charge 0, SMILES O[C@@H]1[C@@H](O)[C@@H](O)OC[C@H]1O
- EG20253-MONOMER (MNXM511697; seedM:cpd29243)
- MONOMER0-165 (MNXM570861; seedM:cpd29365)

The same reaction in each source database:
- ModelSEED: alpha-D-Xylose + EG20253-MONOMER = MONOMER0-165

Names: RXN0-266.c

Source identifiers: ModelSEED rxn28621
MetaNetX MNXR178394
